Relations of Homo sapiens GATA3 in PhosphoSitePlus, through Pathway Commons

GATA3 has its phosphorylation controlled by CDK2 [PMID 24820417]; PRKACA [PMID 16109788, 25479686, 28498822].